Teicoplanin biosynthetic gene cluster (DoBISCUIT) (part 3 of 3)

strain DSM 43866 (=NBRC 13999)

- dpgB (Teicp_00330, AJ632270 67556-68221, +): putative enoyl-CoA hydratase. Dpg; 2.1 modification addition of extender units; EC 4.2.1.-
  note: ORF18*
  PMID 15113000: Biosynthetic gene cluster of the glycopeptide antibiotic teicoplanin: characterization of two glycosyltransferases and the key acyltransferase. (Chem Biol. , 2004) Curator's comment: DSM 43866株teicoplanin生合成gene clusterの同定論文。 tei orf18*: DpgB 配列解析のみ。DpgA-DとHpgTは3,5-dihydroxyphenylglycine (Dpg)の合成に関与する。 Related Reference ACC Q6ZZH5 NITE Teicp2_00400 PmId PMID 14702401: Organization of the teicoplanin gene cluster in Actinoplanes teichomyceticus. (Microbiology. , 2004) Curator's comment: DSM 43866株でのtei orf18*とAA配列完全一致。 UniProt同一entry. --- ATCC 31121株teicoplanin生合成gene clusterの同定論文。 tcp ORF31: DpgB 配列解析のみ。ORFs 30-33はDpgA-Dをコードし、dihydroxyphenylglycine (DPG) 合成に要求される。 ACC O52796 NITE Chlor_00290 PmId PMID 11752437: Glycopeptide antibiotic biosynthesis: enzymatic assembly of the dedicated amino acid monomer (S)-3,5-dihydroxyphenylglycine. (Proc Natl Acad Sci U S A. , 2001) Curator's comment: BLAST id53% Amycolatopsis orientalis (Nocardia orientalis) PCZA361.7 ORF28, dpgBに相当するentry. --- chloroeremomycin産生株A. orientalis NRRL 18098由来dpgA-D(もともとはORFs 27-30としてリストされたもの)を、E. coliで発現・精製し、酵素活性と産物同定の実験に使用している。 DpgAはmalonyl-CoAから3,5-dihydroxyphenylacetyl-CoA(DPA-CoA)とCoASHを産生。DPA-CoAはかろうじて検出できる程度だが、DpgBを追加すると劇的に産生促進された。DpgB単独ではmalonyl-CoAを基質として活性を持たない。DpgA/DpgBによるmalonyl-CoA利用のkcat and Km値測定あり。 DpgBの代わりにDpgDを加えてもDpgA活性に影響はなかったが、DpgA/DpgBにDpgDを加えるとさらに2倍の増加が見られた。 DpgB and DpgDは、β-hydroxy acyl-CoA基質→α,β-enoyl-CoAsへの可逆的dehydrationを触媒するcrotonase superfamilyのメンバーに似ていることから、いくつかのenoyl
- dpgC (Teicp_00340, AJ632270 68218-69519, +): putative 3,5-dihydroxyphenylacetyl-CoA 1,2-dioxygenase. Dpg; 2.1 modification addition of extender units
  note: ORF19*
  PMID 15113000: Biosynthetic gene cluster of the glycopeptide antibiotic teicoplanin: characterization of two glycosyltransferases and the key acyltransferase. (Chem Biol. , 2004) Curator's comment: DSM 43866株teicoplanin生合成gene clusterの同定論文。 tei orf19*: DpgC 配列解析のみ。DpgA-DとHpgTは3,5-dihydroxyphenylglycine (Dpg)の合成に関与する。 Related Reference ACC Q6ZZH4 NITE Teicp2_00410 PmId PMID 14702401: Organization of the teicoplanin gene cluster in Actinoplanes teichomyceticus. (Microbiology. , 2004) Curator's comment: DSM 43866株でのtei orf19*とAA配列完全一致。 UniProt同一entry. --- ATCC 31121株teicoplanin生合成gene clusterの同定論文。 tcp ORF32: DpgC 配列解析のみ。ORFs 30-33はDpgA-Dをコードし、dihydroxyphenylglycine (DPG) 合成に要求される。 ACC Q8KLK7 NITE A4793_00200 PmId PMID 17507985: Structural basis for cofactor-independent dioxygenation in vancomycin biosynthesis. (Nature. , 2007) PMID 18703850: Not so clear on oxygen. Comment on Structural basis for cofactor-independent dioxygenation in vancomycin biosynthesis by Widboom et al. (2007), Nature (London), 447, 342-345. (Acta Crystallogr D Biol Crystallogr. , 2008) PMID 18004875: Substrate recognition and catalysis by the cofactor-independent dioxygenase DpgC. (Biochemistry. , 2007) Curator's comment: BLAST id70% Streptomyces toyocaensis_BU52_01220 DpgC(Enoyl-CoA hydratase) --- [PMID: 17507985](2007) DpgCの結晶構造解析。 疎水性ポケットの性質を理解するため、site-directed mutagenesisを用いて4つの疎水性残基を変異させ、活性への影響があることを確認している。 --- [PMID: 18703850](2008) PMID: 17507985の論文に問題があると指摘している。 --- [PMID: 18004875](2007) 結晶構造解析論
- dpgD (Teicp_00350, AJ632270 69548-70354, +): putative enoyl-CoA hydratase. Dpg; 2.1 modification addition of extender units; EC 4.2.1.-
  note: ORF20*
  PMID 15113000: Biosynthetic gene cluster of the glycopeptide antibiotic teicoplanin: characterization of two glycosyltransferases and the key acyltransferase. (Chem Biol. , 2004) Curator's comment: DSM 43866株teicoplanin生合成gene clusterの同定論文。 tei orf20*: DpgD 配列解析のみ。DpgA-DとHpgTは3,5-dihydroxyphenylglycine (Dpg)の合成に関与する。 Related Reference ACC Q6ZZH3 NITE Teicp2_00420 PmId PMID 14702401: Organization of the teicoplanin gene cluster in Actinoplanes teichomyceticus. (Microbiology. , 2004) Curator's comment: DSM 43866株でのtei orf20*とAA配列完全一致。 UniProt同一entry. --- ATCC 31121株teicoplanin生合成gene clusterの同定論文。 tcp ORF33: DpgD 配列解析のみ。ORFs 30-33はDpgA-Dをコードし、dihydroxyphenylglycine (DPG) 合成に要求される。 ACC O52797 NITE Chlor_00310 PmId PMID 11752437: Glycopeptide antibiotic biosynthesis: enzymatic assembly of the dedicated amino acid monomer (S)-3,5-dihydroxyphenylglycine. (Proc Natl Acad Sci U S A. , 2001) Curator's comment: BLAST id74% Amycolatopsis orientalis (Nocardia orientalis) PCZA361.9 ORF30, dpgDに相当するentry. --- chloroeremomycin産生株A. orientalis NRRL 18098由来dpgA-D(もともとはORFs 27-30としてリストされたもの)を、E. coliで発現・精製し、酵素活性と産物同定の実験に使用している。 DpgAはmalonyl-CoAから3,5-dihydroxyphenylacetyl-CoA(DPA-CoA)とCoASHを産生。DPA-CoAはかろうじて検出できる程度だが、DpgBを追加すると劇的に産生促進された。DpgB単独ではmalonyl-CoAを基質として活性を持たない。DpgA/DpgBによるmalonyl-CoA利用のkcat and Km値測定あり。 DpgBの代わりにDpgDを加えてもDpgA活性に影響はなかったが、DpgA/DpgBにDpgDを加えるとさらに2倍の増加が見られた。 DpgB and DpgDは、β-hydroxy acyl-CoA基質→α,β-enoyl-CoAsへの可逆的dehydrationを触媒するcrotonase superfamilyのメンバーに似ていることから、いくつかのenoyl
- Teicp_00360 (AJ632270 70393-71754, +): putative transporter. 4.3 transport
  note: ORF21*
  PMID 15113000: Biosynthetic gene cluster of the glycopeptide antibiotic teicoplanin: characterization of two glycosyltransferases and the key acyltransferase. (Chem Biol. , 2004) Curator's comment: DSM 43866株teicoplanin生合成gene clusterの同定論文。 tei orf21*: Na(+)-H(+) antiporter Orf21*は多くのion transportersに似ている。類似遺伝子が他のglycopeptide gene clustersにも同定されているが、その機能は確かでない。配列解析のみ。 Related Reference ACC Q6ZZH2 NITE Teicp2_00430 PmId PMID 14702401: Organization of the teicoplanin gene cluster in Actinoplanes teichomyceticus. (Microbiology. , 2004) Curator's comment: DSM 43866株でのtei orf21*とAA配列完全一致。 UniProt同一entry. --- ATCC 31121株teicoplanin生合成gene clusterの同定論文。 tcp ORF34: Integral membrane transporter ORF34はABC-type transporterをコードすると予測されるので、排出機能に特定されそうである。配列解析のみ。 ACC Q939X8 NITE Balhi_00270 PmId PMID 21690280: Self-resistance and cell wall composition in the glycopeptide producer Amycolatopsis balhimycina. (Antimicrob Agents Chemother. , 2011) Curator's comment: BLAST id57% Amycolatopsis balhimycina Putative antiporter orf7に相当するentry. balhimycin生合成gene cluster内でグリコペプチド耐性に関与するかもしれない遺伝子として、orf7, vnlR, vnlS, vanYbを同定。 orf7はNa+/H+ antiporter geneに50%以上の相同性あり。 しかしorf7のin-frame deletion mutantは、balhimycinの産生と耐性に影響しなかった。 Family/Domain FD IPR006153 Curator's comment: [IPR006153] Cation/H+ exchanger (Domain) Molecular Function GO:0015299 solute:proton antiporter activity
- folE (Teicp_00370, AJ632270 71751-72347, +): putative GTP cyclohydrolase 1 putative GTP cyclohydrolase I. 5.1 general function; EC 3.5.4.16
  note: ORF22*
  PMID 15113000: Biosynthetic gene cluster of the glycopeptide antibiotic teicoplanin: characterization of two glycosyltransferases and the key acyltransferase. (Chem Biol. , 2004) Curator's comment: DSM 43866株teicoplanin生合成gene clusterの同定論文。 tei orf22*: GTP cyclohydrolase I 配列解析から、Orf4, Orf22*, Orf25*はtyrosine生合成の代替ルートに関与し、tyrosineの高い需要を満たす助けとなると示唆されている。 Related Reference ACC Q6ZZH1 NITE Teicp2_00440 PmId PMID 14702401: Organization of the teicoplanin gene cluster in Actinoplanes teichomyceticus. (Microbiology. , 2004) Curator's comment: DSM 43866株でのtei orf22*とAA配列完全一致。 UniProt 同一entry。 --- ATCC 31121株teicoplanin生合成gene clusterの同定論文。 tcp ORF35: GTP cyclohydrolase ORF35はtype I GTP cyclohydrolasesに配列相同性を示す。配列解析のみ。 ACC Q8GLS8 PmId Curator's comment: BLAST id51% Nocardia iowensis_gch(folE) GTP cyclohydrolase 1 (EC:3.5.4.16) GTP cyclohydrolase I (GCH)をコードするNocardia sp. NRRL 5646由来遺伝子gchをクローニング、異種性発現して精製し、そのタンパクの消化実験から、天然Nocardia GCHの活性型は10量体であると結論付けている。 ACC P0A6T5 PmId PMID 1459137: ( , ) Curator's comment: BLAST id39% Escherichia coli_folE GTP cyclohydrolase 1 (EC:3.5.4.16) HAMAP MF_00223 template Family/Domain FD IPR001474 Curator's comment: [IPR001474] GTP cyclohydrolase I (Family) Function; GTP cyclohydrolase I activity UniProt Q6ZZH1登録ではHAMAP MF_00223 hitあり。
- hpgT (Teicp_00380, AJ632270 72485-73831, +): putative aminotransferase. Hpg Dpg; 2.1 modification addition of extender units; EC 2.6.1.-
  note: ORF23*
  PMID 15113000: Biosynthetic gene cluster of the glycopeptide antibiotic teicoplanin: characterization of two glycosyltransferases and the key acyltransferase. (Chem Biol. , 2004) Curator's comment: DSM 43866株teicoplanin生合成gene clusterの同定論文。 tei orf23*: HpgT 配列解析のみ。 (S)-4-hydroxyphenylglycine (Hpg)合成を触媒する4つの酵素のうちのひとつ。Orf23* (HpgT, a pyridoxal phosphate-dependent transaminase) はamino donorとしてTyrを使用し、4-hydroxyphenylglyoxylateにアミノ基を移してHpgを産生する。 また、3,5-dihydroxyphenylglycine (Dpg)の合成にも関与する。 Hpg, Dpgどちらの合成でも最後のstepとして割り当てられている。 Related Reference ACC Q70AX2 NITE Teicp2_00450 PmId PMID 14702401: Organization of the teicoplanin gene cluster in Actinoplanes teichomyceticus. (Microbiology. , 2004) Curator's comment: ATCC 31121株teicoplanin生合成gene clusterの同定論文。 tcp ORF36: Aminotransferase HpgT 配列解析のみ。ORF36は、p-hydroxyphenylglyoxylate and 3,5-dihydroxyphenylglyoxylateにアミノ基を移してp-hydroxyphenylglycine (HPG) and dihydroxyphenylglycine (DPG)にするTyr-dependent aminotransferase HpgTをコードする。 ACC O52815 NITE Chlor_00180 PmId PMID 11137816: Biosynthesis of L-p-hydroxyphenylglycine, a non-proteinogenic amino acid constituent of peptide antibiotics. (Chem Biol. , 2000) Curator's comment: BLAST id45% Amycolatopsis orientalis PCZA361.25 --- [PMID: 11137816](2000) L-p-hydroxyphenylglycine(Hpg)はvancomycinグループの抗生物質のaglyconeで構造的役割をする。L-Hpgを生合成する経路に提唱された酵素の特徴づけを、chloroeremomycin生合成gene clusterのタンパクで確認している。 ORF17は多くのamino acid transaminasesに配列相同性があるので、p-hydroxybenzoylformate → L-Hpgへの変換を触媒するp-hydroxyphenylglycine
- pdh (Teicp_00390, AJ632270 73867-74985, +): putative prephenate dehydrogenase. Hpg; 2.1 modification addition of extender units; EC 1.3.1.-
  note: ORF24*
  PMID 15113000: Biosynthetic gene cluster of the glycopeptide antibiotic teicoplanin: characterization of two glycosyltransferases and the key acyltransferase. (Chem Biol. , 2004) Curator's comment: DSM 43866株teicoplanin生合成gene clusterの同定論文。 tei orf24*: Prephenate dehydrogenase 配列解析のみ。(S)-4-hydroxyphenylglycine (Hpg)合成を触媒する4つの酵素のうちのひとつ。prephenate dehydrogenase (Pdh)はshikimate一次代謝経路と関係があり、prephenate → 4-hydroxyphenylpyruvateに変換する。 Related Reference ACC Q799B2 NITE Balhi_00050 PmId PMID 20570618: Increased glycopeptide production after overexpression of shikimate pathway genes being part of the balhimycin biosynthetic gene cluster. (Metab Eng. , 2010) Curator's comment: BLAST id51%, C末足りない Amycolatopsis balhimycina_pdh Putative prephenate dehydrogenase 3-deoxy-D-arabino-heptulosonate 7-phosphate synthase (dahp) と prephenate dehydrogenase (pdh)についての特徴づけ。 pdhは追加コピーによる過剰発現でも、deletion mutantでも、balhimycin産生に有意な変化は見られなかった。 ACC Q04983 PmId PMID 7916685: ( , ) Curator's comment: BLAST id31%, C末足りない Zymomonas mobilis subsp. mobilis_tyrC Protein TyrC Alternative name(s): Arogenate dehydrogenase(ADH,EC 1.3.1.43) Prephenate dehydrogenase(PDH,EC 1.3.1.12) Cyclohexadienyl dehydrogenase E.coliでtyrCを発現させ、精製し、分子量や活性など見ている。ADHとPDHの活性の割合は3:1で、これらの活性は分離できない。N末にNAD+ binding domainあり。 B. subtilisやS. cerevisiaeのPDH、E.coliやE.herbicolaのbifunctional T-proteinsとはアミノ酸配列の相同性は低い。 tyrosineによるfeedback阻害は受けない。 ACC P20692 PmId PMID 4321765: ( , ) Curator's comment: BLAST id30% Bacillus subtilis (strain 168)_tyrA
- Teicp_00400 (AJ632270 76780-75242, -): putative oxidoreductase. 5.1 general function
  note: ORF25*
  PMID 15113000: Biosynthetic gene cluster of the glycopeptide antibiotic teicoplanin: characterization of two glycosyltransferases and the key acyltransferase. (Chem Biol. , 2004) Curator's comment: DSM 43866株teicoplanin生合成gene clusterの同定論文。 tei orf25*: Nonhaem iron dioxygenase 配列解析から、Orf4, Orf22*, Orf25*はtyrosine生合成の代替ルートに関与し、tyrosineの高い需要を満たす助けとなると示唆されている。 Related Reference ACC Q7WZ63 NITE A4092_00340 PmId PMID 16499611: A derivative of the glycopeptide A40926 produced by inactivation of the beta-hydroxylase gene in Nonomuraea sp. ATCC39727. (FEMS Microbiol Lett. , 2006) Curator's comment: BLAST id50% Nonomuraea sp. ATCC 39727_dbv28 Putative beta-hydroxylase ORF28はputative hydroxylaseをコードする。ORF28のmutantはtyrosine部分でbeta-OH基を欠いているA40926のdesoxyderivativeを産生したので、ORF28がBht残基の形成に実際に関与することが実証された。また、このmutantに遊離Bhtを与えてもA40926産生は回復しないため、NRPS module 6の基質がBhtではなく遊離Tyrである可能性が示唆されるが、chlorinated Bhtである可能性も除外はできていない。
- Teicp_00410 (AJ632270 77142-76855, -): putative chorismate mutase. Bht Hpg Dpg Tyr; 2.1 modification addition of extender units; EC 5.4.99.5
  note: ORF26*
  PMID 15113000: Biosynthetic gene cluster of the glycopeptide antibiotic teicoplanin: characterization of two glycosyltransferases and the key acyltransferase. (Chem Biol. , 2004) Curator's comment: DSM 43866株teicoplanin生合成gene clusterの同定論文。 tei orf26*: Hypothetic protein 配列解析のみ。遺伝子を特徴づけられるデータはなかった。 Related Reference ACC P9WIC1 PmId Curator's comment: BLAST id46% Mycobacterium tuberculosis_Rv0948c Intracellular chorismate mutase (EC:5.4.99.5) --- [PMID: 15737998](2005) Rv1885c, Rv0948cの特徴づけ。 いずれもin vitroではchorismate mutase活性を示した。 --- [PMID: 18727669](2008) 活性測定など。 --- [PMID: 19556970](2009) Rv0948cの活性はDAHP synthaseとの結合によりactive siteがrepositioningされることによって増加する。
- Teicp_00420 (AJ632270 77365-78192, +): putative siderophore-interacting protein. 5.2 function unknown
  note: ORF27*
  PMID 15113000: Biosynthetic gene cluster of the glycopeptide antibiotic teicoplanin: characterization of two glycosyltransferases and the key acyltransferase. (Chem Biol. , 2004) Curator's comment: DSM 43866株teicoplanin生合成gene clusterの同定論文。 tei orf27*: Hypothetic protein 配列解析のみ。遺伝子を特徴づけられるデータはなかった。 Related Reference ACC A5F660 PmId PMID 8083157: ( , ) Curator's comment: BLAST id28% Vibrio cholerae serotype O1_viuB Vibriobactin utilization protein ViuB V.cholerae_viuA(ferric vibriobactin receptor gene)の下流に位置するviuBのクローニングとシークエンス解析。 In vitro transcription-translationにより、タンパク発現を確認。 viuB deletion mutantを作製し、Arnow assayなどによりシデロフォア合成の様子を確認。相補試験も行っている。 -->mutantでは正常なシデロフォアを形成するが、外因性のferric vibriobactin資化性が欠失。 ・V.choleae viuB in E.coli fes mutant --> 相補可 ・E.coli fes in V.choleae viuB mutant --> 相補不可 鉄イオン高/低濃度条件下でのNorthern解析により、viuBは鉄による負の制御を受ける。<--転写レベル Family/Domain FD IPR013113, IPR007037 Curator's comment: [IPR013113] FAD-binding 9, siderophore-interacting (Domain) [IPR007037] Siderophore-interacting protein (Domain)
- hmaS (Teicp_00430, AJ632270 78467-79528, +): putative 4-hydroxymandelate synthase. Hpg; 2.1 modification addition of extender units; EC 1.13.11.46
  note: ORF28*
  PMID 15113000: Biosynthetic gene cluster of the glycopeptide antibiotic teicoplanin: characterization of two glycosyltransferases and the key acyltransferase. (Chem Biol. , 2004) Curator's comment: DSM 43866株teicoplanin生合成gene clusterの同定論文。 tei orf28*: HmaS 配列解析のみ。(S)-4-hydroxyphenylglycine (Hpg)合成を触媒する4つの酵素のうちのひとつ。HmaSは、4-hydroxyphenylpyruvate → (S)-4-hydroxymandelateへの変換を触媒する。 Related Reference ACC Q70AX1 NITE Teicp2_00460 PmId PMID 14702401: Organization of the teicoplanin gene cluster in Actinoplanes teichomyceticus. (Microbiology. , 2004) Curator's comment: DSM 43866株 tei orf28*との違いはN末の長さのみ。 --- ATCC 31121株teicoplanin生合成gene clusterの同定論文。 tcp ORF37: HmaS 配列解析のみ。ORF37はp-hydroxyphenylglycine (HPG)形成のためのp-hydroxymandelate synthetase (HmaS)をコードする。 ACC O52791 NITE Chlor_00220 PmId PMID 11137816: Biosynthesis of L-p-hydroxyphenylglycine, a non-proteinogenic amino acid constituent of peptide antibiotics. (Chem Biol. , 2000) PMID 18215022: Two roads diverged: the structure of hydroxymandelate synthase from Amycolatopsis orientalis in complex with 4-hydroxymandelate. (Biochemistry. , 2008) Curator's comment: BLAST id52% Amycolatopsis orientalis 4-hydroxymandelate synthase (EC:1.13.11.46) --- [PMID: 11137816](2000) L-p-hydroxyphenylglycine(Hpg)はvancomycinグループの抗生物質のaglyconeで構造的役割をする。L-p-hydroxyphenylglycineを生合成する経路に提唱された酵素の特徴づけを、chloroeremomycin生合成gene clusterのタンパクで確認している。 ORF21のアミノ酸配列は、酸化的チロシン分解の際にp-hydroxyphenylpyruvate → homogentisateへの変換を触媒するp-hydroxyphenylpyruvate dioxygenases
- hmo (Teicp_00440, AJ632270 79525-80619, +): putative 4-hydroxymandelate oxidase. Hpg; 2.1 modification addition of extender units; EC 1.1.3.46
  note: ORF29*
  PMID 15113000: Biosynthetic gene cluster of the glycopeptide antibiotic teicoplanin: characterization of two glycosyltransferases and the key acyltransferase. (Chem Biol. , 2004) Curator's comment: DSM 43866株teicoplanin生合成gene clusterの同定論文。 tei orf29*: HmO 配列解析のみ。(S)-4-hydroxyphenylglycine (Hpg)合成を触媒する4つの酵素のうちのひとつ。HmaSによって形成された(S)-4-hydroxymandelateは、Orf29*(HmO, a flavin-dependent oxidase)によって4-hydroxyphenylglyoxylateへ酸化される。 Related Reference ACC Q6ZZG4 NITE Teicp2_00470 PmId PMID 14702401: Organization of the teicoplanin gene cluster in Actinoplanes teichomyceticus. (Microbiology. , 2004) Curator's comment: DSM 43866株でのtei orf29*とAA配列完全一致。 UniProt同一entry. --- ATCC 31121株teicoplanin生合成gene clusterの同定論文。 tcp ORF38: Hmo 配列解析のみ。ORF38はp-hydroxyphenylglycine (HPG)形成のためのp-hydroxymandelate oxidase (Hmo)をコードする。 ACC O52792 NITE Chlor_00230 PmId PMID 11137816: Biosynthesis of L-p-hydroxyphenylglycine, a non-proteinogenic amino acid constituent of peptide antibiotics. (Chem Biol. , 2000) PMID 12240298: Characterisation of a hydroxymandelate oxidase involved in the biosynthesis of two unusual amino acids occurring in the vancomycin group of antibiotics. (Chem Commun (Camb). , 2001) Curator's comment: BLAST id56% Amycolatopsis orientalis PCZA361.2 --- [PMID: 11137816](2000) L-p-hydroxyphenylglycine(Hpg)はvancomycinグループの抗生物質のaglyconeで構造的役割をする。L-p-hydroxyphenylglycineを生合成する経路に提唱された酵素の特徴づけを、chloroeremomycin生合成gene clusterのタンパクで確認している。 Hmo(ORF22)をmaltose binding protein (MBP)とのfusion proteinとし
- Teicp_00450 (AJ632270 80755-81507, +): putative type II thioesterase. type II thioesterase; 1.4 Other
  note: ORF30*
  PMID 15113000: Biosynthetic gene cluster of the glycopeptide antibiotic teicoplanin: characterization of two glycosyltransferases and the key acyltransferase. (Chem Biol. , 2004) PMID 27285718: Characterization of the Post-Assembly Line Tailoring Processes in Teicoplanin Biosynthesis. (ACS Chem Biol. , 2016) Curator's comment: [PMID: 15113000](2004) DSM 43866株teicoplanin生合成gene clusterの同定論文。 tei orf30*: Type II thioesterase 配列解析のみ。type II thioesterasesのhomologであるOrf30*は、NRPSsのmisprimingを減らすことに関与するかもしれない。 --- [PMID: 27285718](2016) type II thioesterase Tei30* がなくても、Teicoplanin産生には困らない。 Related Reference ACC Q6ZZG3 NITE Teicp2_00480 PmId PMID 14702401: Organization of the teicoplanin gene cluster in Actinoplanes teichomyceticus. (Microbiology. , 2004) Curator's comment: DSM 43866株でのtei orf30*とAA配列完全一致。 UniProt同一entry. --- ATCC 31121株teicoplanin生合成gene clusterの同定論文。 tcp ORF39: Type II thioesterase 配列解析のみ。ORF39はmisprimed or misacylated T domainsを加水分解するtype II thioesteraseをコードする。 ACC Q7BUF9 NITE Rifam_00540 PmId PMID 19103602: Structure and functional analysis of RifR, the type II thioesterase from the rifamycin biosynthetic pathway. (J Biol Chem. , 2009) Curator's comment: BLAST id41% Amycolatopsis mediterranei_rifR RifR [Rifam_00540]type II thioesterase RifRは、acyl-CoAsよりもacyl carrier domainのphosphopantetheinyl armからのacyl unitsを加水分解する(Steady-state kinetics)。 helical lidの運動が、RifR active siteへの基質のアクセスを調節する(立体構造解析)。 RifRがCoA基質よりACP基質への反応を好むことは、type II thioesteraseがcarrier domainsから異
- Teicp_00460 (AJ632270 82083-83699, +): putative transcriptional regulator. 4.1 transcriptional regulator
  note: ORF31*
  PMID 15113000: Biosynthetic gene cluster of the glycopeptide antibiotic teicoplanin: characterization of two glycosyltransferases and the key acyltransferase. (Chem Biol. , 2004) Curator's comment: DSM 43866株teicoplanin生合成gene clusterの同定論文。 tei orf31*: Transcriptional regulator orfs 15* and 31* は細菌種で調節的役割に関連付けられる遺伝子産物に類似性を示す。配列解析のみ。 Related Reference ACC Q70AW8 NITE Teicp2_00490 Curator's comment: BLAST id100% Actinoplanes teichomyceticus_tei10 Transcriptional regulator, AfsR type DSM 43866株のtei orf31*との違いはaa151Q/Kのみ。 ATCC 31121株teicoplanin生合成gene cluster報告論文[PMID: 14702401]には、このORFについての記載なし。 Family/Domain FD IPR001387 Curator's comment: [IPR001387] Helix-turn-helix type 3 → Cro/C1-type helix-turn-helix domain (Domain) function; sequence-specific DNA binding このdomainは一般にtranscriptional regulatorsのN末にある。
- Teicp_00470 (AJ632270 85345-84452, -): putative transposase. 5.1 general function
  note: ORF32*
  PMID 15113000: Biosynthetic gene cluster of the glycopeptide antibiotic teicoplanin: characterization of two glycosyltransferases and the key acyltransferase. (Chem Biol. , 2004) Curator's comment: DSM 43866株teicoplanin生合成gene clusterの同定論文。 tei orf32*: Transposase 挿入配列とMn輸送に関与する遺伝子があったことから、clusterには下流限界が含まれていると判断している。 Related Reference ACC Q6ZZG1 NITE Teicp2_00510 Curator's comment: ATCC 31121株teicoplanin生合成gene cluster報告論文[PMID: 14702401]には、このORFについての記載なし。 Family/Domain FD IPR025161 Curator's comment: [IPR025161] Putative transposase IS4/IS5 family (Family)
- Teicp_00480 (AJ632270 87115-86174, -): hypothetical protein. 5.4 hypothetical protein
  note: ORF33*
  PMID 15113000: Biosynthetic gene cluster of the glycopeptide antibiotic teicoplanin: characterization of two glycosyltransferases and the key acyltransferase. (Chem Biol. , 2004) Curator's comment: DSM 43866株teicoplanin生合成gene clusterの同定論文。 tei orf33*: Hypothetical protein 挿入配列とMn輸送に関与する遺伝子があったことから、clusterには下流限界が含まれていると判断している。このORFはそれらの間にある。 Related Reference ACC Q6ZZG0 NITE Teicp2_00520 Curator's comment: ATCC 31121株teicoplanin生合成gene cluster報告論文[PMID: 14702401]には、このORFについての記載なし。
- Teicp_00490 (AJ632270 87764-88726, +): putative metal ABC transporter substrate-binding protein. 5.1 general function

PKS Type: A: NRPS, B: TypeIII
Starter Unit: B: malonyl-CoA
Chain Length: B: 4
Sugar Unit: N-acyl-D-glucosamine, N-acetyl-D-glucosamine, D-mannose
Classification: Glycopeptide(teicoplanin-type)
Activity: Antibacterial
Composition: A2-3: C88H97Cl2N9O33, Teicoplanin

References
Biosynthetic gene cluster of the glycopeptide antibiotic teicoplanin: characterization of two glycosyltransferases and the key acyltransferase. Li TL, Huang F, Haydock SF, Mironenko T, Leadlay PF, Spencer JB. Chem Biol. 11 (2004) 107-19, PMID 15113000
Identification of a deacetylase involved in the maturation of teicoplanin. Truman AW, Robinson L, Spencer JB. Chembiochem. 7 (2006) 1670-5, PMID 17009278
Glycopeptide biosynthesis: Dbv21/Orf2 from dbv/tcp gene clusters are N-Ac-Glm teicoplanin pseudoaglycone deacetylases and Orf15 from cep gene cluster is a Glc-1-P thymidyltransferase. Ho JY, Huang YT, Wu CJ, Li YS, Tsai MD, Li TL. J Am Chem Soc. 128 (2006) 13694-5, PMID 17044690
The role of cep15 in the biosynthesis of chloroeremomycin: reactivation of an ancestral catalytic function. Truman AW, Fan Q, Rottgen M, Stegmann E, Leadlay PF, Spencer JB. Chem Biol. 15 (2008) 476-84, PMID 18482700
Crystal structures of lipoglycopeptide antibiotic deacetylases: implications for the biosynthesis of A40926 and teicoplanin. Zou Y, Brunzelle JS, Nair SK. Chem Biol. 15 (2008) 533-45, PMID 18559264
Chapter 18. Molecular genetic approaches to analyze glycopeptide biosynthesis. Wohlleben W, Stegmann E, Sussmuth RD. Methods Enzymol. 458 (2009) 459-86, PMID 19374994
Structural characterization of CYP165D3, a cytochrome P450 involved in phenolic coupling in teicoplanin biosynthesis. Cryle MJ, Staaden J, Schlichting I. Arch Biochem Biophys. 507 (2011) 163-73, PMID 20974107
Regioselective deacetylation based on teicoplanin-complexed Orf2* crystal structures. Chan HC, Huang YT, Lyu SY, Huang CJ, Li YS, Liu YC, Chou CC, Tsai MD, Li TL. Mol Biosyst. 7 (2011) 1224-31, PMID 21267472
Crystal structure of a phenol-coupling P450 monooxygenase involved in teicoplanin biosynthesis. Li Z, Rupasinghe SG, Schuler MA, Nair SK. Proteins. 79 (2011) 1728-38, PMID 21445994
Glycopeptide antibiotic biosynthesis. Yim G, Thaker MN, Koteva K, Wright G. J Antibiot (Tokyo). 67 (2014) 31-41, PMID 24220108
Multiple complexes of long aliphatic N-acyltransferases lead to synthesis of 2,6-diacylated/2-acyl-substituted glycopeptide antibiotics, effectively killing vancomycin-resistant enterococcus. Lyu SY, Liu YC, Chang CY, Huang CJ, Chiu YH, Huang CM, Hsu NS, Lin KH, Wu CJ, Tsai MD, Li TL. J Am Chem Soc. 136 (2014) 10989-95, PMID 25095906
Cytochrome P450 OxyBtei catalyzes the first phenolic coupling step in teicoplanin biosynthesis. Haslinger K, Maximowitsch E, Brieke C, Koch A, Cryle MJ. Chembiochem. 15 (2014) 2719-28, PMID 25358800
Structure of the terminal PCP domain of the non-ribosomal peptide synthetase in teicoplanin biosynthesis. Haslinger K, Redfield C, Cryle MJ. Proteins. 83 (2015) 711-21, PMID 25586301
Structure of OxyA tei: completing our picture of the glycopeptide antibiotic producing Cytochrome P450 cascade. Haslinger K, Cryle MJ. FEBS Lett. 590 (2016) 571-81, PMID 26820384
Characterization of the Post-Assembly Line Tailoring Processes in Teicoplanin Biosynthesis. Yushchuk O, Ostash B, Pham TH, Luzhetskyy A, Fedorenko V, Truman AW, Horbal L. ACS Chem Biol. 11 (2016) 2254-64, PMID 27285718